Relations of Homo sapiens IZUMO2 in Comparative Toxicogenomics Database, through Pathway Commons

IZUMO2 is affected by Aflatoxin B2 alpha [PMID 30157460]; aflatoxin B1 [PMID 30157460]; benzo[a]pyrene [PMID 27901495]; bisphenol A [PMID 31601247]; paracetamol [PMID 26690555]; perfluorooctane-1-sulfonic acid [PMID 25812627]; perfluorooctanoic acid [PMID 25812627]; sodium arsenite [PMID 25879800].